Pathway figure: Molecular Biology Networks and Key Gene Regulators for Inflammatory Biomarkers Shared by Breast Cancer Development: Multi-Omics Systems Analysis
Paper: Molecular Biology Networks and Key Gene Regulators for Inflammatory Biomarkers Shared by Breast Cancer Development: Multi-Omics Systems Analysis. Su Yon Jung, et al. Biomolecules. 2021 Sep;11(9):1379. PMC8469138, F6
Automatic matches of the figure's words to Homo sapiens gene names (unchecked): JAK2, STAM, STAT4, LCK, APOA1, LCAT, PLTP, APOE, STAT3, GAL, NOTCH1, APOB, JAK1, TYK2, NOTCH4, GNAZ, ITPR3, GNAI1, GAN, PRKCA, ITPR1

Caption: PPI-specific gene-regulatory networks of top KDs in meta-analysis of CRP and IL6 on eQTL-based mapping. (CRP, C-reactive protein; eQTL, expression quantitative trait loci; FDR, false discovery rate; IL6, interleukin-6; KD, key drivers; PPI, protein-to-protein interaction. The bigger nodes with red outlines are the top KDs in the enriched pathway obtained from weighted KD analysis. The subnetworks of the KDs are indicated by different colors according to differences in their canonical functions.).
